MNXR150053: R07716

Reaction: 2,6,7,4'-tetrahydroxyisoflavanone = 4',6,7-trihydroxyisoflavone + H2O
Mass and charge balanced.
EC numbers: 4.2.1; 4.2.1.-

The same reaction in each source database:
- MetaCyc RXN-7656: 2,6,7,4'-tetrahydroxyisoflavanone => 6,7,4'-trihydroxyisoflavone + H2O
- ModelSEED rxn07530 (R07716): 2,6,7,4'-Tetrahydroxyisoflavanone = H2O + H+ + 6-Hydroxydaidzein
- ModelSEED rxn24351 (RXN-7656.c): 2,6,7,4'-Tetrahydroxyisoflavanone = H2O + H+ + 6-Hydroxydaidzein
